EGF Signaling Comes of Age: Promotion of Healthy Aging in C. elegans
EGF Signaling Comes of Age: Promotion of Healthy Aging in C. elegans. Simon Yu, et al. Exp Gerontol. ;46(2-3):129-134. PMC4841623, F3

A. In wild type, putative EGF-binding proteins HPA-1 and HPA-2 function as negative regulators (possibly sequestering EGF ligand) to inhibit LIN-3/EGF LET-23/EGFR signal transduction, conferring the wild-type aging rate.B. When HPA-1 or HPA-2 are knocked down or absent, EGF signaling through EGFR is increased, activating downstream phospholipase Cγ and IP3 receptor (more ER calcium release) to promote extended healthspan and lifespan. Note that HPA-1 knockdown impacts all assays of animal healthspan, whereas HPA-2 exerts its effect primarily on locomotory healthspan.

Candidate Caenorhabditis elegans genes, from OCR of the figure and alias matching: hpa-1, lin-3, hpa-2, plc-3, itr-1, let-23
